EMP47 (SGD:S000001846)
GO-CAM causal activity model. Organism: Saccharomyces cerevisiae S288C.

Annotated activities:
- EMP47 has D-mannose binding [direct assay, mutant phenotype: PMID 42412609]
- EMP47 has carbohydrate derivative binding [direct assay: PMID 16439369]
- EMP47 acts in endoplasmic reticulum to Golgi vesicle-mediated transport [genetic interaction: PMID 12857885]
- EMP47 acts causally upstream of or within ERAD pathway [genetic interaction: PMID 42412609]
Other statements:
- EMP47 (located in COPII-coated ER to Golgi transport vesicle) [direct assay: PMID 11157978]
- EMP47 (located in Golgi membrane) [direct assay: PMID 12857885]
- EMP47 (located in endoplasmic reticulum membrane) [direct assay: PMID 12857885]
- EMP47 (located in fungal-type vacuole membrane) [high throughput direct assay: PMID 14562095]